Aldehyde + H2O + Oxidized ferredoxin <=> Carboxylate + 2 Reduced ferredoxin + H+
KEGG reaction R13386

Equation
Aldehyde + H2O + Oxidized ferredoxin <=> Carboxylate + 2 Reduced ferredoxin + H+

Compounds
* H2O (C00001, H2O)
* Carboxylate (C00060, CO2R)
* Aldehyde (C00071, CHOR)
* H+ (C00080, H)
* Reduced ferredoxin (C00138)
* Oxidized ferredoxin (C00139)

Enzymes
* aliphatic sulfonate oxidoreductase (EC 1.97.1.13)
